(1S)-1-hydroxy-23-oxo-24,25,26,27-tetranorcalciol (cpd39887) in ModelSEED biochemistry

formula C23H34O3, charge 0; SMILES C=C1/C(=C\C=C2/CCC[C@]3(C)[C@@H]([C@H](C)CC=O)CC[C@@H]23)C[C@@H](O)C[C@@H]1O; InChIKey AOVGFTJYESGAEA-NKLFQLIUSA-N

Synonyms: (1S,3R,5Z,7E)-1,3-dihydroxy-24-nor-9,10-secochola-5,7,10(19)-trien-23-al; 24,25,26,27-tetranor-23-oxo-1alpha-hydroxycholecalciferol; 24,25,26,27-tetranor-23-oxo-1alpha-hydroxyvitamin B3; tetranor-23-oxo-1alpha(OH)D3

ChEBI 47820

Formed in:
- O2 + 2 H+ + 2 Reduced adrenodoxin + (1S)-1,23-dihydroxy-24,25,26,27-tetranorcalciol <=> 2 H2O + 2 Oxidized adrenodoxin + (1S)-1-hydroxy-23-oxo-24,25,26,27-tetranorcalciol (rxn49658)
Consumed in:
- O2 + H+ + 2 Reduced adrenodoxin + (1S)-1-hydroxy-23-oxo-24,25,26,27-tetranorcalciol <=> H2O + 2 Oxidized adrenodoxin + Calcitroic acid (rxn49659)